Organism: Rattus norvegicus
Source: PhosphoSitePlus regulatory sites

Modified sites with a known effect (1):
- T700 phosphorylation: PPGSGRStPRRVPHS | function: molecular association, regulation; intracellular localization | protein binding: PSD-95 (disrupted) | note: regulates synaptic plasticity | PMID 28760951

Protein: Ppfia1 (PPFI scaffold protein A1)
Protein type: Cell adhesion; Motility/polarity/chemotaxis
UniProt: D3ZZ81
